Curated chemical-gene interactions, Comparative Toxicogenomics Database
Organism: Homo sapiens

Interactions in context:
- [CYP1A1 protein affects the metabolism of scutellarein] which results in increased chemical synthesis of the compound (PMID 19666078)
- CYP1A1 protein results in increased chemical synthesis of the compound (PMID 19666078)
- [CYP1B1 protein affects the metabolism of scutellarein] which results in increased chemical synthesis of the compound (PMID 19666078)
- CYP1B1 protein results in increased chemical synthesis of the compound (PMID 19666078)

Compound: 6-hydroxyluteolin (MeSH C057617)
